# FixJ regulon

Organism: Sinorhizobium meliloti 1021
Source: CollecTF

Activated targets (1):
- SMc03253: site CTAGGTAGTTTCCC at NC_003047.1:3368596-3368609, DNAse footprinting, Genomic SELEX, GUS reporter gene assay, PMID 15256575; site CTAGGTAGTTTCCC at NC_003047.1:3369093-3369106, DNAse footprinting, Genomic SELEX, GUS reporter gene assay, PMID 15256575

Regulator gene: P10958
